Relations of Homo sapiens HAS2 in PhosphoSitePlus, through Pathway Commons

HAS2 has its phosphorylation controlled by PRKAA2 [PMID 21228273, 30394292].